Organism: Homo sapiens

Regulation collected from pathway and interaction resources:
- AR (Androgen receptor) regulates transcription of [this gene product] [HTRIdb; PMID 20610535]
- FOXP3 (Forkhead box protein P3) regulates transcription of [this gene product] [HTRIdb; PMID 20554955]
- hsa-miR-18a-5p targets the mRNA of [this gene product] [miRTarBase; PMID 22308110]
- hsa-miR-373-3p targets the mRNA of [this gene product] [miRecords; PMID 15685193]
- Small molecules without a cited paper, each acts on [this gene product]: 216239, 24826799 [CancerDrugsDB]
- Binding partners, no direction known: MED1 [HINT, SPIKE; PMID 32707033, 33961781, 17145710]; MED10 [HINT, SPIKE; PMID 15175163, 33961781, 17145710]; MED11 [HINT, SPIKE; PMID 33961781, 35271311, 17145710]; MED12 [HINT, SPIKE; PMID 23746844, 26496610, 30099503, 32707033, 33961781, 17145710]; MED13 [HINT, SPIKE; PMID 23746844, 32707033, 33961781, 17145710]; MED13L [HINT, SPIKE; PMID 32707033, 33961781, 17145710]; MED14 [HINT, SPIKE; PMID 32707033, 33961781, 35271311, 17145710]; MED15 [HINT, SPIKE; PMID 32707033, 33961781, 17145710]; MED16 [HINT, SPIKE; PMID 32707033, 33961781, 17145710]; MED17 [HINT, SPIKE; PMID 32707033, 33961781, 17145710]; MED19 [HINT, SPIKE; PMID 15175163, 32707033, 33961781, 35271311, 17145710]; MED20 [HINT, SPIKE; PMID 32707033, 33961781, 17145710]; MED21 [HINT, SPIKE; PMID 33961781, 35271311, 17145710]; MED22 [HINT, SPIKE; PMID 32707033, 33961781, 17145710]; MED23 [HINT, SPIKE; PMID 32707033, 33961781, 17145710]; MED24 [HINT, SPIKE; PMID 32707033, 33961781, 17145710]; MED26 [HINT, SPIKE; PMID 15175163, 21729782, 23746844, 17145710]; MED27 [HINT, SPIKE; PMID 32707033, 33961781, 17145710]; MED29 [HINT, SPIKE; PMID 15175163, 32707033, 33961781, 17145710]; MED31 [HINT, SPIKE; PMID 32707033, 33961781, 35271311, 17145710]; MED4 [HINT, SPIKE; PMID 32707033, 33961781, 35271311, 17145710]; MED6 [HINT, SPIKE; PMID 32707033, 33961781, 17145710]; MED7 [HINT, SPIKE; PMID 32707033, 33961781, 17145710]; MED8 [HINT, SPIKE; PMID 32707033, 33961781, 17145710]; MED9 [HINT, SPIKE; PMID 15175163, 32707033, 33961781, 35271311, 17145710]

Intercellular roles and location: intracellular, receptor

Target: CDK19
Identifier: Q9BWU1
Protein name: Cyclin-dependent kinase 19